MNXR108881: alpha-D-aldosyl-beta-D-fructoside:aldose 1-beta-D-fructosyltransferase

Reaction: D-Aldose (MNXM48382) [side 1] + alpha-D-Aldosyl beta-D-fructoside (MNXM740298) [side 2] = D-Aldose (MNXM48382) [side 2] + alpha-D-Aldosyl beta-D-fructoside (MNXM740298) [side 1]
Mass and charge balanced. Transport between compartments.
EC numbers: 2.4.1.162 (aldose beta-D-fructosyltransferase)

The same reaction in each source database:
- KEGG R04422#2 (alpha-D-aldosyl-beta-D-fructoside:aldose 1-beta-D-fructosyltransferase): alpha-D-Aldosyl beta-D-fructoside [outside] + D-Aldose [inside] <=> D-Aldose [outside] + alpha-D-Aldosyl beta-D-fructoside [inside]
